OR4K13 (olfactory receptor, family 4, subfamily K, member 13)
Signalling relations curated in SPIKE. Organism: Homo sapiens.

Member of: Olfactory receptors-F4 (family)